# UDP-glucuronosyltransferase 1-1

Organism: Homo sapiens

## Reactions catalysed
Estrone + Uridine diphosphate glucuronic acid => Estrone glucuronide + Uridine 5'-diphosphate
all-trans-Retinoic acid + Reduced acceptor => Retinoyl b-glucuronide + Acceptor
Morphine + Uridine diphosphate glucuronic acid => Morphine-3-glucuronide + Uridine 5'-diphosphate
Morphine + Uridine diphosphate glucuronic acid => Morphine-6-glucuronide + Uridine 5'-diphosphate
Ibuprofen + Uridine diphosphate glucuronic acid => Ibuprofen glucuronide + Uridine 5'-diphosphate
Etoposide + Uridine diphosphate glucuronic acid => Etoposide glucuronide + Uridine 5'-diphosphate
Acetaminophen + Uridine diphosphate glucuronic acid => Acetaminophen glucuronide + Uridine 5'-diphosphate
4-Hydroxytamoxifen + Uridine diphosphate glucuronic acid => 4-Hydroxytamoxifen-N-glucuronide + Uridine 5'-diphosphate
SN-38 + Uridine diphosphate glucuronic acid => SN-38 Glucuronide + Uridine 5'-diphosphate
Hydroxyphenytoin + Uridine diphosphate glucuronic acid => 4-Hydroxyphenytoin glucuronide + Uridine 5'-diphosphate
Etiocholanolone + Uridine diphosphate glucuronic acid => Etiocholanolone glucuronide + Uridine 5'-diphosphate
Androsterone + Uridine diphosphate glucuronic acid => Androsterone glucuronide + Uridine 5'-diphosphate
2-Methoxyestrone + Uridine diphosphate glucuronic acid => 2-Methoxyestrone 3-glucuronide + Uridine 5'-diphosphate
Losartan + Uridine diphosphate glucuronic acid => Beta-glucuronidase + Hydrogen Ion + Uridine 5'-diphosphate

## Subunits
DnaJ homolog subfamily B member 11 (DNAJB11, UniProt Q9UBS4)
HSP90B1 protein (HSP90B1 , UniProt Q96GW1)
Endoplasmic reticulum chaperone BiP (HSPA5, UniProt P11021), EC 3.6.4.10. Endoplasmic reticulum chaperone that plays a key role in protein folding and quality control in the endoplasmic reticulum lumen (PubMed:2294010, PubMed:23769672, PubMed:23990668, PubMed:28332555). Involved in the correct folding of proteins and degradation of misfolded proteins via its interaction with DNAJC10/ERdj5, probably to facilitate the release of DNAJC10/ERdj5 from its substrate (By similarity). Acts as a key repressor of the ERN1/IRE1-mediated unfolded protein response (UPR) (PubMed:1550958, PubMed:19538957). In the unstressed endoplasmic reticulum, recruited by DNAJB9/ERdj4 to the luminal region of ERN1/IRE1, leading to disrupt the dimerization of ERN1/IRE1, thereby inactivating ERN1/IRE1 (By similarity). Accumulation of misfolded protein in the endoplasmic reticulum causes release of HSPA5/BiP from ERN1/IRE1, allowing homodimerization and subsequent activation of ERN1/IRE1 (By similarity).
HYOU1 protein (HYOU1 , UniProt Q6IN67)
Protein disulfide-isomerase A2 (PDIA2, UniProt Q13087), EC 5.3.4.1
Protein disulfide-isomerase A4 (PDIA4, UniProt P13667), EC 5.3.4.1
Protein disulfide-isomerase A6 (PDIA6, UniProt Q15084), EC 5.3.4.1
Peptidyl-prolyl cis-trans isomerase B (PPIB, UniProt P23284), EC 5.2.1.8. PPIases accelerate the folding of proteins. It catalyzes the cis-trans isomerization of proline imidic peptide bonds in oligopeptides
Stromal cell-derived factor 2-like protein 1 (SDF2L1, UniProt Q9HCN8)
UDP-glucuronosyltransferase 1-1 (UGT1A1, UniProt P22309), EC 2.4.1.17. UDPGT is of major importance in the conjugation and subsequent elimination of potentially toxic xenobiotics and endogenous compounds. This isoform glucuronidates bilirubin IX-alpha to form both the IX-alpha-C8 and IX-alpha-C12 monoconjugates and diconjugate. Is also able to catalyze the glucuronidation of 17beta-estradiol, 17alpha-ethinylestradiol, 1-hydroxypyrene, 4-methylumbelliferone, 1-naphthol, paranitrophenol, scopoletin, and umbelliferone.
Endoplasmic reticulum resident protein 29 (ERP29, UniProt P30040)